Organism: Homo sapiens

Regulation collected from pathway and interaction resources:
- AR (Androgen receptor) regulates transcription of [this gene product] [HTRIdb; PMID 20610535]
- FOXP3 (Forkhead box protein P3) regulates transcription of [this gene product] [HTRIdb; PMID 20554955]
- Binding partners, no direction known: APP [HINT, InnateDB; PMID 21244100, 33961781, 21832049]

Intercellular roles and location: intracellular

Target: ZC3H3
Identifier: Q8IXZ2
Protein name: Zinc finger CCCH domain-containing protein 3